a 3',5'-unsubstituted flavanone (cpd37927) in ModelSEED biochemistry

formula C15H2O2R10, charge 0; SMILES *c1cc(*)c(C2(*)Oc3c(*)c(*)c(*)c(*)c3C(=O)C2(*)*)c(*)c1

ChEBI 138897

Consumed in:
- O2 + a 3',5'-unsubstituted flavanone + reduced [NADPH--hemoprotein reductase] <=> H2O + H+ + a 3'-hydroxy,5'-unsubstituted flavanone + oxidized [NADPH--hemoprotein reductase] (rxn48628)
- 2 O2 + a 3',5'-unsubstituted flavanone + 2 reduced [NADPH--hemoprotein reductase] <=> 2 H2O + 2 H+ + a 3',5'-dihydroxyflavanone + 2 oxidized [NADPH--hemoprotein reductase] (rxn53897)